Kinetic measurements of one enzymatic reaction
Mus musculus: enzyme, Slc16a1 (P53986). Source: The kinetics, substrate and inhibitor specificity of the lactate transporter of Ehrlich-Lettre tumour cells studied with the intracellular pH indicator BCECF (PMID 7818477).
  forward direction; tissue Ehrlich ascites tumor cell; pH 7.4, 25 °C; Km(Glyoxylate) 0.0633 ± 0.00743 M, rate const. 0.0002833 ± 5e-05 s^-1, Vmax 0.0001917 ± 2.967e-05 M s^-1
Rattus norvegicus: enzyme, Slc16a1 (P53987). Source: The kinetics, substrate, and inhibitor specificity of the monocarboxylate (lactate) transporter of rat liver cells determined using the fluorescent intracellular pH indicator, 2',7'-bis(carboxyethyl)-5(6)-carboxyfluorescein (PMID 8557697).
  forward direction; tissue hepatocyte; rate law Michaelis-Menten; pH 7.4, 25 °C; Vmax 0.0001017 ± 2.333e-05 M s^-1, Km(Glyoxylate) 0.0266 ± 0.0092 M

Reaction: Glyoxylate <-> Glyoxylate (SABIO-RK)